theophylline degradation (MetaCyc pathway; reactions matched in BKMS-react)

- methylxanthine N1-demethylase (EC 1.14.13.178): theophylline + O2 + NADPH + H+ = 3-methylxanthine + NADP+ + H2O + formaldehyde
   note: natural substrates
   ids: KEGG R07974; MetaCyc RXN-13108; BRENDA BR50578
- 7-methylxanthine demethylase (EC 1.14.13.128); methylxanthine N1-demethylase (EC 1.14.13.178): theophylline + O2 + NADH + H+ = 3-methylxanthine + NAD+ + H2O + formaldehyde
   note: natural substrates
   ids: KEGG R07973; MetaCyc RXN-13108_WOP; BRENDA BR50578_WOP
- 7-methylxanthine demethylase (EC 1.14.13.128); methylxanthine N3-demethylase (EC 1.14.13.179): theophylline + O2 + NADH + H+ = 1-methylxanthine + NAD+ + H2O + formaldehyde
   note: natural substrates
   ids: KEGG R07975; MetaCyc RXN-13110_WOP; BRENDA BS412972
- methylxanthine N3-demethylase (EC 1.14.13.179): Theophylline + NADPH + H+ + Oxygen <=> 1-Methylxanthine + NADP+ + Formaldehyde + H2O
   note: natural substrates
   ids: KEGG R07976; MetaCyc RXN-13110
- no enzyme assigned: theophylline = 1,3-dimethylurate
   note: The complete reaction equation is not known.; natural substrates
   ids: MetaCyc RXN-13113
- methylxanthine N1-demethylase (EC 1.14.13.178): 1-Methylxanthine + NADPH + H+ + Oxygen <=> Xanthine + NADP+ + Formaldehyde + H2O
   note: natural substrates
   ids: KEGG R07970; MetaCyc RXN-13111
- methylxanthine N3-demethylase (EC 1.14.13.179): 3-methylxanthine + O2 + NADPH + H+ = xanthine + NADP+ + H2O + formaldehyde
   note: heteroxanthine demethylase; natural substrates
   ids: KEGG R07968; MetaCyc RXN-13109; BRENDA BR50581
- 7-methylxanthine demethylase (EC 1.14.13.128); methylxanthine N3-demethylase (EC 1.14.13.179): 3-methylxanthine + O2 + NADH + H+ = xanthine + NAD+ + H2O + formaldehyde
   note: natural substrates
   ids: KEGG R07967; MetaCyc RXN-13109_WOP; BRENDA BR50581_WOP
- no enzyme assigned: 3-methylxanthine = 3-methylurate
   note: The complete reaction equation is not known.; natural substrates
   ids: MetaCyc RXN-13114
- methylxanthine N1-demethylase (EC 1.14.13.178): 1-methylxanthine + O2 + NADH + H+ = xanthine + NAD+ + H2O + formaldehyde
   note: natural substrates
   ids: KEGG R07969; MetaCyc RXN-13111_WOP; BRENDA BS422267
- no enzyme assigned: 1-methylxanthine = 1-methylurate
   note: The complete reaction equation is not known.; natural substrates
   ids: MetaCyc RXN-13115
- xanthine dehydrogenase (EC 1.17.1.4) [Homo sapiens XDH; Mus musculus Xdh; Escherichia coli K-12 xdhA, xdhB; Arabidopsis thaliana XDH1, XDH2; Bacillus subtilis subsp. subtilis str. 168 pucA, pucC, pucD, pucE]; xanthine oxidase (EC 1.17.3.2) [Homo sapiens XDH; Mus musculus Xdh]: xanthine + NAD+ + H2O = urate + NADH + H+
   note: natural substrates
   ids: KEGG R02103; MetaCyc RXN0-901; SABIO-RK 196; BRENDA BR48027
- xanthine oxidase (EC 1.17.3.2) [Homo sapiens XDH; Mus musculus Xdh]; aldehyde oxidase (EC 1.2.3.1) [Homo sapiens AOX1; Mus musculus Aox1, Aox2, Aox3, Aox4; Arabidopsis thaliana AAO4, GLOX1]: xanthine + H2O + O2 = urate + H2O2
   note: natural substrates
   ids: KEGG R02107; MetaCyc XANTHINE-OXIDASE-RXN; SABIO-RK 192; BRENDA BR48028
Gene names in square brackets are Swiss-Prot proteins with that EC number.